Disease: Q fever
KEGG disease H00310
Category: Bacterial infectious disease

Q fever is a worldwide zoonosis caused by Coxiella burnetii, a gram-negative obligate intracellular bacterium. This infection has many different reservoirs that mainly consist of dairy cattle. Infection in humans is often asymptomatic, but may appear either in an acute form accompanied mainly by fever (self-limited flu-like disease, pneumonia, or hepatitis) or in a chronic form (mainly endocarditis).

[Pathogens]
  Coxiella burnetii

[Drugs]
  Tetracycline hydrochloride
  Doxycycline
  Doxycycline hyclate
  Doxycycline calcium
  Minocycline hydrochloride
  Demeclocycline hydrochloride

[Classification]
  Human diseases in ICD-11 classification > 01 Certain infectious or parasitic diseases > Other bacterial diseases > Rickettsioses > 1C33  Q fever
  Genome-based classification of infectious diseases > Bacterial infections > Infections caused by other gamma proteobacteria
  Infectious diseases by law in Japan [br08406.html]
  Specified pathogens by law in Japan [br08416.html]

[Comment]
  Vector: Rhipicephalus sanguineus (brown dog tick)

[Cross-references]
  ICD-11: 1C33
  MeSH: D011778
  MedlinePlus: 000611 001337

[References]
  Delsing CE et al. Q fever: still more queries than answers. Adv Exp Med Biol 719:133-43 (2011) PMID:22125041 [description, env_factor, drug]
  Kovacova E and Kazar J. Q fever--still a query and underestimated infectious disease. Acta Virol 46:193-210 (2002) PMID:12693856 [description]
  Kazar J. Coxiella burnetii infection. Ann N Y Acad Sci 1063:105-14 (2005) PMID:16481501 [drug]
  Woldehiwet Z. Q fever (coxiellosis): epidemiology and pathogenesis. Res Vet Sci 77:93-100 (2004) PMID:15196898 [description, drug]
